Organism: Homo sapiens

Steps, following the curated links (steps without a link are placed after those that make their inputs):

1. L-Glu or L-Asp and 5' nucleotide bind TAS1R1:TAS1R3:GNAT3:GDP:GNB1,3:GNG13
Reaction: TAS1R1:TAS1R3:GNAT3:GDP:GNB1,3:GNG13 [plasma membrane] + L-Glu,L-Asp [extracellular region] + GMP,IMP [extracellular region] => L-Glu,L-Asp:GMP,IMP:TAS1R1:TAS1R3:GNAT3:GDP:GNB1,3:GNG13 [plasma membrane]
L-glutamate or L-aspartate binds the umami taste receptor, TAS1R1:TAS1R3, which is associated with a G-protein heterotrimer comprising GNAT3 (gustducin), GNB1 or GNB3, and GNG13 (Li et al. 2002, Xu et al. 2004, Zhang et al. 2008, Shigemura et al. 2009, Raliou et al. 2011, Toda et al. 2013, Narukawa et al. 2014). Whereas the mouse umami receptor responds to several L-amino acids, the human umami receptor is activated by only L-glutamate and, at a lower level, L-aspartate (Toda et al. 2013). Ribonucleotides such as 5' IMP bind an allosteric site adjacent to the glutamate-binding site and stabilize the closed conformation of the receptor, resulting in a synergistic enhancement of signaling by the receptor (Zhang et al. 2008). Polymorphisms in TAS1R1 and TAS1R3 affect binding and threshold detection of monosodium glutamate (Shigemura et al. 2009, Raliou et al. 2011). The human umami receptor also binds L-theanine, an amino acid found in green tea (Narukawa et al. 2014). Knockout of Tas1r3 (Damak et al. 2003, Delay et al. 2006, Yasumatsu et al. 2009) or Tas1r1 (Kusuhara et al. 2013) in mice does not abolish the ability to taste umami compounds indicating that other receptors such as Grm1 (mGluR1) and Grm4 (mGluR4) also detect these compounds.
Where:
  TAS1R1:TAS1R3:GNAT3:GDP:GNB1,3:GNG13 = complex of GNAT3:GDP:GNB1,3:GNG13, TAS1R1:TAS1R3
  GNAT3:GDP:GNB1,3:GNG13 = complex of GNG13, GNB1,3, GNAT3:GDP
  GNB1,3 = any of GNB1, GNB3
  GNAT3:GDP = complex of GNAT3, GDP
  TAS1R1:TAS1R3 = complex of TAS1R1, TAS1R3
  L-Glu,L-Asp = any of L-Asp, L-Glu
  L-Asp = L-aspartate(1-)
  L-Glu = L-glutamate(1-)
  GMP,IMP = any of GMP, IMP
  GMP = guanosine 5'-monophosphate(2-)
  L-Glu,L-Asp:GMP,IMP:TAS1R1:TAS1R3:GNAT3:GDP:GNB1,3:GNG13 = complex of GNAT3:GDP:GNB1,3:GNG13, TAS1R1:TAS1R3:L-Glu,L-Asp:GMP,IMP
  TAS1R1:TAS1R3:L-Glu,L-Asp:GMP,IMP = complex of L-Glu,L-Asp, TAS1R1:TAS1R3, GMP,IMP
Evidence (PubMed): 12869700, 23339178, 19696921, 19104071, 21422378, 19571210, 11917125, 24214976, 24633359, 15353592, 16495435
Leads to: step 2

2. GNAT3 exchanges GDP for GTP in L-Glu,L-Asp:GMP,IMP:TAS1R1:TAS1R3:GNAT3:GDP:GNB1,3:GNG13
Reaction: GTP [cytosol] + L-Glu,L-Asp:GMP,IMP:TAS1R1:TAS1R3:GNAT3:GDP:GNB1,3:GNG13 [plasma membrane] => L-Glu,L-Asp:GMP,IMP:TAS1R1:TAS1R3:GNAT3:GTP:GNB1,3:GNG13 [plasma membrane] + GDP [cytosol]
The binding of L-glutamate or L-aspartate to the umami receptor (TAS1R1:TAS1R3) causes a conformational change in the receptor that is transmitted primarily through the TAS1R1 subunit to the associated gustducin G-protein heterotrimer (GNAT3:GNB1,3:GNG13) and causes the alpha subunit, GNAT3 (gustducin), to exchange GDP for GTP (Sainz et al. 2007). In mouse taste cells, gustducin alpha (GNAT3) and Ggamma 13 (GNG13) colocalize with TAS1R1:TAS1R3 bitter receptors and are required to activate downstream IP3 signaling (Huang et al. 1999). In rat taste cells of circumvallate papillae, both GNB1 and GNB3 are expressed and participate in activation of downstream signaling in response to bitter tastants (Rossler et al. 2000).
Where:
  L-Glu,L-Asp:GMP,IMP:TAS1R1:TAS1R3:GNAT3:GTP:GNB1,3:GNG13 = complex of GNAT3:GTP:GNB1,3:GNG13, TAS1R1:TAS1R3:L-Glu,L-Asp:GMP,IMP
  GNAT3:GTP:GNB1,3:GNG13 = complex of GNAT3:GTP, GNG13, GNB1,3
  GNAT3:GTP = complex of GNAT3, GTP
Evidence (PubMed): 10944505, 17506496
Leads to: step 3

3. L-Glu,L-Asp:GMP,IMP:TAS1R1:TAS1R3:GNAT3:GTP:GNB1,3:GNG13 dissociates yielding TAS1R1:TAS1R3:L-Glu,L-Asp:GMP,IMP and GNAT3:GTP, and GNB1,3:GNG13
Reaction: L-Glu,L-Asp:GMP,IMP:TAS1R1:TAS1R3:GNAT3:GTP:GNB1,3:GNG13 => GNAT3:GTP + TAS1R1:TAS1R3:L-Glu,L-Asp:GMP,IMP + GNB1,3:GNG13
Location: plasma membrane
Upon binding GTP, the gustducin alpha subunit (GNAT3:GTP) and the beta-gamma subcomplex (GNB1,3:GNG13) dissociate from the umami receptor-ligand complex (TAS1R1:TAS1R3:L-Glu,L-Asp:GMP:IMP) (inferred from the closely related transducin complex).
Where:
  GNB1,3:GNG13 = complex of GNG13, GNB1,3
Leads to: step 4

4. GNB1,3:GNG13 binds PLCB2:Ca2+
Reaction: PLCB2:Ca2+ [cytosol] + GNB1,3:GNG13 [plasma membrane] => GNB1,3:GNG13:PLCB2:Ca2+ [plasma membrane]
The gustducin beta-gamma complex (GNB1,3:GNG13) dissociates from the umami receptor and interacts with phospholipase C beta-2 (PLCB2) at the plasma membrane (inferred from mouse, rat, and bovine homologs). In mouse taste cells, stimulation of IP3 synthesis by bitter tastants requires PLCB2 (Yan et al. 2001).
Where:
  PLCB2:Ca2+ = complex of Ca2+, PLCB2
  GNB1,3:GNG13:PLCB2:Ca2+ = complex of PLCB2:Ca2+, GNB1,3:GNG13
Evidence (PubMed): 11245589
Leads to: step 5

5. GNB1,3:GNG13:PLCB2:Ca2+ hydrolyzes PI(4,5)P2 to I(1,4,5)P3 and DAG
Reaction: PIP2 [plasma membrane] + H2O [cytosol] => DAG [plasma membrane] + IP3 [cytosol]
Catalyst: GNB1,3:GNG13:PLCB2:Ca2+ [plasma membrane], phosphatidylinositol-4,5-bisphosphate phospholipase C activity (active unit: PLCB2) (EC 3.1.4.11)
The binding of the gustducin beta-gamma complex (GNB1,3:GNG13) to Phospholipase C beta-2 (PLCB2) activates its catalytic activity, resulting in hydrolysis of phosphoinositol 4,5-bisphosphate (PI(4,5)P2) to yield diacylglycerol and inositol 1,4,5-trisphosphate (I(1,4,5)P3) (inferred from mouse, rat, and bovine homologs).
Where:
  PIP2 = 1-phosphatidyl-1D-myo-inositol 4,5-bisphosphate(5-)
  DAG = 1,2-diacyl-sn-glycerol
  IP3 = 1D-myo-inositol 1,4,5-trisphosphate(6-)
Leads to: step 6

6. I(1,4,5)P3 binds ITPR3 tetramer
Reaction: IP3-gated Ca-channel type 3 [endoplasmic reticulum membrane] + 4 IP3 [cytosol] => IP3-gated Ca-channel type 3 (open) [endoplasmic reticulum membrane]
One molecule of inositol 1,4,5-trisphosphate (I(1,4,5)P3) binds each subunit of IP3-gated calcium channel type 3 (ITPR3) causing the calcium permeable channel of ITPR3 to open and transport calcium ions from the lumen of the endoplasmic reticulum to the cytosol (Maranto 1994, Yoneshima et al. 1997, Paknejad and Hite 2018). The binding of calcium ions to ITPR3 decreases the affinity of ITPR3 for I(1,4,5)P3 (Yoneshima et al. 1997) and calcium bound to two cytosolic sites decreases the channel activity of ITPR3 (Paknejad and Hite 2018).
Where:
  IP3-gated Ca-channel type 3 = complex of 4 ITPR3
  IP3-gated Ca-channel type 3 (open) = complex of 4 ITPR3, 4 IP3
Evidence (PubMed): 9065781, 30013099, 8288584
Leads to: step 7

7. ITPR3 transports Ca2+ from the endoplasmic reticulum to the cytosol
Reaction: Ca2+ [endoplasmic reticulum lumen] => Ca2+ [cytosol]
Catalyst: IP3-gated Ca-channel type 3 (open) [endoplasmic reticulum membrane], intracellularly gated calcium channel activity (active unit: ITPR3)
Upon binding IP3, ITPR3 transports calcium ions across the endoplasmic reticulum membrane according to the concentration gradient from the ER lumen to the cytosol (Lock et al. 2018). The mouse homolog of ITPR3 is expressed in type II (umami, sweet, bitter) taste cells where it responds to IP3 produced by PLCB2 (Hisatsune et al. 2007).
Evidence (PubMed): 17925404, 30563861
Leads to: step 12, step 11, step 8, step 9, step 10

8. SCN2A:SCN1B,2B,4B transports Na+ from the extracellular region to the cytosol
Reaction: Na+ [extracellular region] => Na+ [cytosol]
Catalyst: SCN2A:SCN1B,2B,4B [plasma membrane], sodium channel activity (active unit: SCN2A)
SCN2A in combination with a regulatory beta subunit responds to depolarization by opening and passively transporting sodium ions according to the concentration gradient from the extracellular region to the cytosol (Ahmed et al. 1992, Ben-Shalom et al. 2017). In mouse type II taste cells, initial depolarization at the apex of the cell is believed to cause an activation potential via Scn2a, Scn3a, and Scn9a located at the basolateral membrane (Gao et al. 2009). Differences in SCN2A alleles appear to be related to autism spectrum disorder (Ben-Shalom et al. 2017).
Where:
  SCN2A:SCN1B,2B,4B = complex of SCN1B,2B,4B, SCN2A
  SCN1B,2B,4B = any of SCN1B, SCN2B, SCN4B
Evidence (PubMed): 19284629, 28256214, 1325650
Leads to: step 13

9. SCN3A:SCN2B,4B transports Na+ from the extracellular region to the cytosol
Reaction: Na+ [extracellular region] => Na+ [cytosol]
Catalyst: SCN3A:SCN2B,4B [plasma membrane], sodium channel activity (active unit: SCN3A)
SCN3A in combination with a regulatory beta subunit responds to depolarization by opening and passively transporting sodium ions according to the concentration gradient from the extracellular region to the cytosol (Vanoye et al. 2014, Zaman et al. 2018). In mouse type II taste cells, initial depolarization at the apex of the cell is believed to cause an activation potential via Scn2a, Scn3a, and Scn9a located at the basolateral membrane (Gao et al. 2009). Mutations in SCN3A cause infantile epilepsy (Vanoye et al. 2014, Zaman et al. 2018).
Where:
  SCN3A:SCN2B,4B = complex of SCN2B,4B, SCN3A
  SCN2B,4B = any of SCN2B, SCN4B
Evidence (PubMed): 19284629, 24157691, 29466837
Leads to: step 13

10. TRPM5 transports Na+ from the extracellular region to the cytosol
Reaction: Na+ [extracellular region] => Na+ [cytosol]
Catalyst: TRPM5 tetramer [plasma membrane], sodium channel activity
Activated by: Ca2+ [cytosol]
TRPM5 is activated by calcium ions and passively transports monovalent cations across the plasma membrane, resulting in depolarization of the cell (Prawitt et al. 2003). In mice, Trpm4 and Trpm5 are involved in sodium signals in type II taste cells and are required for perception of sweet, bitter, and umami tastes (Dutta Banik et al. 2018). TRPM5 is more sensitive to calcium than TRPM4 is (inferred from mouse homologs).
Where:
  TRPM5 tetramer = complex of 4 TRPM5
Evidence (PubMed): 14634208
Leads to: step 13

11. TRPM4 transports Na+ from the extracellular region to the cytosol
Reaction: Na+ [extracellular region] => Na+ [cytosol]
Catalyst: TRPM4 tetramer [plasma membrane], calcium-activated cation channel activity
Activated by: Ca2+ [cytosol]
TRPM4 is activated by calcium ions and passively transports monovalent cations across the plasma membrane, resulting in depolarization of the cell (Launay et al. 2002, and inferred from mouse homologs). In mice, Trpm4 and Trpm5 are involved in sodium signals in type II taste cells and are required for perception of sweet, bitter, and umami tastes (Dutta Banik et al. 2018), however Ishimaru et al. (2006) reported that Trpm5, Pkd2l1, and Pkd1l3 but not other Trp channels were specifically and robustly expressed in mouse circumvallate taste cells.. TRPM4 is less sensitive to calcium than TRPM5 is (inferred from mouse homologs).
Where:
  TRPM4 tetramer = complex of 4 TRPM4
Evidence (PubMed): 12015988, 29311301, 16891422
Leads to: step 13

12. SCN9A:SCN1B,2B,4B transports Na+ from the extracellular region to the cytosol
Reaction: Na+ [extracellular region] => Na+ [cytosol]
Catalyst: SCN9A:SCN1B,2B,4B [plasma membrane], sodium channel activity (active unit: SCN9A)
SCN9A in combination with a regulatory beta subunit responds to depolarization by opening and passively transporting sodium ions according to the concentration gradient from the extracellular region to the cytosol (Klugbauer et al. 1995, Cummins et al. 2004, Cox et al. 2006, Estacion et al. 2009, Korner et al. 2018, Sokolov et al. 2018). In mouse type II taste cells, initial depolarization at the apex of the cell is believed to cause an activation potential via Scn2a, Scn3a, and Scn9a located at the basolateral membrane (Gao et al. 2009).
Where:
  SCN9A:SCN1B,2B,4B = complex of SCN1B,2B,4B, SCN9A
Evidence (PubMed): 19284629, 15385606, 7720699, 17167479, 29659026, 20033988, 29744740
Leads to: step 13

13. CALHM1:CALHM3 transports ATP from the cytosol to the extracellular region
Reaction: ATP [cytosol] => ATP [extracellular region]
Catalyst: CALHM1:CALHM3 [plasma membrane], ATP transmembrane transporter activity
Activated by: Na+ [cytosol]
The CALHM1 channel transports ATP across the plasma membrane in response to depolarization of the membrane (Taruno et al. 2013). Heteromeric complexes containing both CALHM1 and CALHM3 have voltage-gating that is faster than homomeric CALHM1 complexes and resembles the voltage gating observed in taste cells in vivo (Ma et al. 2018). In mice, knockout of Calhm1 strongly affected voltage-gated currents associated with ATP release and Calhm1 and Calhm3 are sorted to the basolateral membrane of taste cells.
Where:
  CALHM1:CALHM3 = complex of CALHM3, 5 CALHM1
Follows, from another pathway: SCNN channels transport extracellular Na+ to cytosol

14. Bitter compound binds bitter taste receptor (TAS2R)
Reaction: TAS2R:GNAT3:GDP:GNB1,3:GNG13 [plasma membrane] + Ligand of TAS2R (non-orphan) [extracellular region] => TAS2R:ligand:GNAT3:GDP:GNB1,3:GNG13 [plasma membrane]
A bitter taste compound (tastant) binds a bitter taste receptor (TAS2R) (Meyerhof et al. 2010, Thalmann et al. 2013). The binding causes a conformational change in the TAS2R that is transmitted to an associated heterotrimeric G protein complex comprising GNAT3 (gustducin), GNB1 or GNB3, and GNG13. Particular TAS2Rs, such as TAS2R1, bind particular sets of bitter tastants (Meyerhof et al. 2010).
Where:
  TAS2R:GNAT3:GDP:GNB1,3:GNG13 = complex of TAS2R (non-orphan), GNAT3:GDP:GNB1,3:GNG13
  TAS2R (non-orphan) = any of TAS2R1, TAS2R10, TAS2R13, TAS2R14, TAS2R16, TAS2R20, TAS2R3, TAS2R30, TAS2R31, TAS2R38, TAS2R39, TAS2R4, TAS2R40, TAS2R41, TAS2R43, TAS2R46, TAS2R5, TAS2R50, TAS2R7, TAS2R8
  Ligand of TAS2R (non-orphan) = any of Ligand of TAS2R1, Ligand of TAS2R10, Ligand of TAS2R13, Ligand of TAS2R14, Ligand of TAS2R16, Ligand of TAS2R20, CQ, Ligand of TAS2R30, Ligand of TAS2R31, Ligand of TAS2R38, Ligand of TAS2R39, Ligand of TAS2R4, Ligand of TAS2R40, Chloramphenicol, Ligand of TAS2R43, Ligand of TAS2R46, o-phenanthroline, Ligand of TAS2R50, Ligand of TAS2R7, Ligand of TAS2R8
  Ligand of TAS2R1 = any of DEXM, diphenidol, diphenylthiourea, sodium cyclamate, SCN(-), Amarogentin, Arborescin, Cascarillin, Chloramphenicol, Parthenolide, Picrotoxinin, Thiamine, Yohimbine, cis-isohumulone
  DEXM = dextromethorphan [Guide to Pharmacology:6953]
  diphenylthiourea = N,N'-diphenylthiourea
  sodium cyclamate = Cyclamate
  SCN(-) = thiocyanate
  Thiamine = vitamin B1
  Ligand of TAS2R10 = any of azathioprine, benzoin, CQ, chlorpheniramine, cycloheximide, dapsone, denatonium benzoate, DEXM, diphenidol, famotidine, R-1625, Absynthin, Arborescin, Arglabin, Artemorin, Camphor, Brucine, Caffeine, Cascarillin, Chloramphenicol, coumarin, Cucurbitacin B, Cucurbitacin E, Erythromycin, Papaverine, Parthenolide, Picrotoxinin, Quassin, Quinine, Yohimbine
  CQ = chloroquine [Guide to Pharmacology:5535]
  chlorpheniramine = chlorpheniramine [Guide to Pharmacology:6976]
  denatonium benzoate = denatonium benzoate [PubChem Compound:19518]
  famotidine = famotidine [Guide to Pharmacology:7074]
  R-1625 = haloperidol [Guide to Pharmacology:86]
  Absynthin = absinthin
  Ligand of TAS2R13 = any of denatonium benzoate, diphenidol
  Ligand of TAS2R14 = any of azathioprine, benzamide, benzoin, carisoprodol, chlorhexidine, chlorpheniramine, diphenhydramine, diphenidol, diphenylthiourea, divinylsulfoxide, flufenamic acid, R-1625, p-methoxyphenol, benzoate, Absynthin, Arborescin, Arglabin, Aristolochic acid, Artemorin, Camphor, Caffeine, Cascarillin, coumarin, Cucurbitacin B, Falcarindiol, Noscapine, Papaverine, Parthenolide, Picrotoxinin, Quassin, Quinine, cis-isohumulone, 3,5-dihydroxyanisole
  diphenhydramine = diphenhydramine [Guide to Pharmacology:1224]
  divinylsulfoxide = divinyl sulfoxide [PubChem Compound:14217]
  Aristolochic acid = aristolochic acid A
  3,5-dihydroxyanisole = flamenol
  Ligand of TAS2R16 = any of diphenidol, benzoate, Amygdalin, Arbutin, Helicin, Salicin, Sinigrin
  Arbutin = hydroquinone O-beta-D-glucopyranoside
  Ligand of TAS2R20 = any of cromolyn, diphenidol
  cromolyn = cromoglycate(2-)
  Ligand of TAS2R30 = any of Absynthin, Amarogentin, Andrographolide, Artemorin, Camphor, Cascarillin, Picrotoxinin, Quassin, denatonium benzoate, diphenidol
  Ligand of TAS2R31 = any of Aloin, Aristolochic acid, Parthenolide, Quinine, acesulfame K, diphenidol, famotidine, SACC
  acesulfame K = acesulfame
  SACC = saccharin
  Ligand of TAS2R38 = any of acetylthiourea, caprolactam, chlorpheniramine, dimethyl thioformamide, diphenidol, diphenylthiourea, N-ethylthiourea, N,N'-ethylene thiourea, MTZ, 4(6)-methyl-2-thiouracil, methylthiourea, phenylthiocarbamide, propylthiouracil, sodium cyclamate, SCN(-), Ethylpyrazine, Limonin, Phenethyl isothiocyanate, Sinigrin, Yohimbine, AITC
  acetylthiourea = N-acetylthiourea
  caprolactam = epsilon-caprolactam
  dimethyl thioformamide = dimethylthioformamide [PubChem Compound:69794]
  N,N'-ethylene thiourea = Ethylenethiourea
  MTZ = methimazole
  4(6)-methyl-2-thiouracil = Methylthiouracil
  methylthiourea = N-methylthiourea
  phenylthiocarbamide = N-phenylthiourea
  propylthiouracil = 6-propyl-2-thiouracil
  AITC = allyl isothiocyanate
  Ligand of TAS2R39 = any of Amarogentin, Chloramphenicol, Colchicine, Quinine, Thiamine, paracetamol, azathioprine, CQ, chlorpheniramine, diphenidol, denatonium benzoate
  Ligand of TAS2R4 = any of azathioprine, chlorpheniramine, dapsone, denatonium benzoate, diphenidol, propylthiouracil, Amarogentin, Arborescin, Artemorin, Camphor, Colchicine, Parthenolide, Quassin, Quinine, Yohimbine
  Ligand of TAS2R40 = any of Quinine, chlorpheniramine, dapsone, diphenhydramine, diphenidol, cis-isohumulone
  Ligand of TAS2R43 = any of Aloin, Amarogentin, Arborescin, Arglabin, Aristolochic acid, Caffeine, Chloramphenicol, Falcarindiol, Grosshemin, Helicin, Quinine, acesulfame K, cromolyn, denatonium benzoate, diphenidol, SACC
  Ligand of TAS2R46 = any of Absynthin, Amarogentin, Andrographolide, Arborescin, Arglabin, Artemorin, Brucine, Caffeine, Cascarillin, Chloramphenicol, Cnicin, Colchicine, Crispolide, Grosshemin, Parthenolide, Picrotoxinin, Quassin, Quinine, Strychnine, Tatridin B, Yohimbine, azathioprine, carisoprodol, chlorpheniramine, denatonium benzoate, diphenidol, hydrocortisone, orphenadrine, cortisone
  hydrocortisone = 4,5-dihydrocortisone
  o-phenanthroline = 1,10-phenanthroline
  Ligand of TAS2R50 = any of Amarogentin, Andrographolide
  Ligand of TAS2R7 = any of CQ, chlorpheniramine, cromolyn, diphenidol, Caffeine, Papaverine, Strychnine
  Ligand of TAS2R8 = any of denatonium benzoate, SACC, Chloramphenicol, Parthenolide
  TAS2R:ligand:GNAT3:GDP:GNB1,3:GNG13 = complex of GNAT3:GDP:GNB1,3:GNG13, TAS2R (non-orphan):ligand
  TAS2R (non-orphan):ligand = any of TAS2R10:ligand, TAS2R13:ligand, TAS2R14:ligand, TAS2R16:ligand, TAS2R1:ligand, TAS2R20:ligand, TAS2R30:ligand, TAS2R31:ligand, TAS2R38:ligand, TAS2R39:ligand, TAS2R3:ligand, TAS2R40:ligand, TAS2R41:ligand, TAS2R43:ligand, TAS2R46:ligand, TAS2R4:ligand, TAS2R50:ligand, TAS2R5:ligand, TAS2R7:ligand, TAS2R8:ligand
  TAS2R10:ligand = complex of TAS2R10, Ligand of TAS2R10
  TAS2R13:ligand = complex of TAS2R13, Ligand of TAS2R13
  TAS2R14:ligand = complex of TAS2R14, Ligand of TAS2R14
  TAS2R16:ligand = complex of TAS2R16, Ligand of TAS2R16
  TAS2R1:ligand = complex of Ligand of TAS2R1, TAS2R1
  TAS2R20:ligand = complex of Ligand of TAS2R20, TAS2R20
  TAS2R30:ligand = complex of TAS2R30, Ligand of TAS2R30
  TAS2R31:ligand = complex of TAS2R31, Ligand of TAS2R31
  TAS2R38:ligand = complex of Ligand of TAS2R38, TAS2R38
  TAS2R39:ligand = complex of TAS2R39, Ligand of TAS2R39
  TAS2R3:ligand = complex of TAS2R3, CQ
  TAS2R40:ligand = complex of TAS2R40, Ligand of TAS2R40
  TAS2R41:ligand = complex of TAS2R41, Chloramphenicol
  TAS2R43:ligand = complex of Ligand of TAS2R43, TAS2R43
  TAS2R46:ligand = complex of Ligand of TAS2R46, TAS2R46
  TAS2R4:ligand = complex of TAS2R4, Ligand of TAS2R4
  TAS2R50:ligand = complex of TAS2R50, Ligand of TAS2R50
  TAS2R5:ligand = complex of TAS2R5, o-phenanthroline
  TAS2R7:ligand = complex of TAS2R7, Ligand of TAS2R7
  TAS2R8:ligand = complex of TAS2R8, Ligand of TAS2R8
Evidence (PubMed): 23632330, 20022913, 10761935
Leads to: step 15

15. GNAT3 exchanges GDP for GTP in TAS2R:bitter compound:GNAT3:GDP:GNB1,3:GNG13
Reaction: TAS2R:ligand:GNAT3:GDP:GNB1,3:GNG13 [plasma membrane] + GTP [cytosol] => TAS2R:ligand:GNAT3:GTP:GNB1,3:GNG13 [plasma membrane] + GDP [cytosol]
Binding of a bitter tastant to the bitter taste receptor (TAS2R) causes a change in conformation that causes the Galpha subunit (GNAT3, gustducin) of the associated heterotrimeric G protein complex to exchange GDP for GTP (inferred from rat, mouse, and bovine homologs).
Where:
  TAS2R:ligand:GNAT3:GTP:GNB1,3:GNG13 = complex of GNAT3:GTP:GNB1,3:GNG13, TAS2R (non-orphan):ligand
Leads to: step 16

16. TAS2R:bitter compound:GNAT3:GTP:GNB1,3:GNG13 dissociates yielding
Reaction: TAS2R:ligand:GNAT3:GTP:GNB1,3:GNG13 => GNAT3:GTP + GNB1,3:GNG13 + TAS2R (non-orphan):ligand
Location: plasma membrane
Upon binding GTP, the gustducin alpha subunit (GNAT3:GTP) and beta-gamma subcomplex (GNB1,3:GNG13) dissociate from the bitter receptor-gustducin complex (TAS2R:bitter compound:GNAT3:GTP:GNB1,3:GNG13) (inferred from the closely related transducin complex).

17. Sweet compound binds sweet taste receptor (TAS1R2:TAS1R3)
Reaction: Sweet taste compounds [extracellular region] + TAS1R2:TAS1R3:GNAT3:GDP:GNB1,3:GNG13 [plasma membrane] => TAS1R2:TAS1R3:Sweet compound:GNAT3:GDP:GNB1,3:GNG13 [plasma membrane]
Sweet taste compounds (tastants) bind the sweet taste receptor, which is a heterodimer of TAS1R2 and TAS1R3 (Li et al. 2002, Liu et al. 2011, Bassoli et al. 2014, Maillet et al. 2015, Shim et al. 2015). The binding causes a conformational change in TAS1R2:TAS1R3 that is transmitted to an associated heterotrimeric G protein complex comprising GNAT3:GNB1,3:GNG13. Sweet tastants include sucrose, glucose, maltose, aspartame (Liu et al. 2011, Maillet et al. 2015), saccharin, and certain D amino acids such as D-tryptophan (Bassoli et al. 2014). Umami (savory) compounds such as L-glutamate inhibit sweet taste by preventing sweet tastants from binding TAS1R2 (Shim et al. 2015). Knockout of Tas1r3 in mice does not abolish the ability to taste sweet and umami compounds indicating that other pathways also exist to detect these compounds (Damak et al. 2003, Delay et al. 2006, Yasumatsu et al. 2009).
Where:
  Sweet taste compounds = any of D-Trp, Suc, aspartame, SACC, sodium cyclamate, Glc, Fru, Mal
  D-Trp = D-tryptophan
  Suc = sucrose
  aspartame = aspartame zwitterion
  Glc = D-glucopyranose
  Fru = D-fructose
  Mal = maltose
  TAS1R2:TAS1R3:GNAT3:GDP:GNB1,3:GNG13 = complex of GNAT3:GDP:GNB1,3:GNG13, TAS1R2:TAS1R3
  TAS1R2:TAS1R3 = complex of TAS1R2, TAS1R3
  TAS1R2:TAS1R3:Sweet compound:GNAT3:GDP:GNB1,3:GNG13 = complex of GNAT3:GDP:GNB1,3:GNG13, TAS1R2:TAS1R3:Sweet taste compounds
  TAS1R2:TAS1R3:Sweet taste compounds = complex of Sweet taste compounds, TAS1R2:TAS1R3
Evidence (PubMed): 26377607, 12869700, 25853419, 19571210, 24360415, 21795555, 11917125, 16495435
Leads to: step 18

18. GNAT3 exchanges GDP for GTP in TAS1R2:TAS1R3:sweet compound:GNAT3:GDP:GNB1,3:GNG13
Reaction: TAS1R2:TAS1R3:Sweet compound:GNAT3:GDP:GNB1,3:GNG13 [plasma membrane] + GTP [cytosol] => TAS1R2:TAS1R3:Sweet compound:GNAT3:GTP:GNB1,3:GNG13 [plasma membrane] + GDP [cytosol]
Binding of a sweet tastant to the sweet taste receptor (TAS1R2:TAS1R3) causes a change in conformation that then causes the Galpha subunit (GNAT3, gustducin) of the associated heterotrimeric G protein complex to exchange GDP for GTP (Sainz et al. 2007). The TAS1R2 subunit is primarily responsible for activating guanylate nucleotide exchange by GNAT3 (Sainz et al. 2007).
Where:
  TAS1R2:TAS1R3:Sweet compound:GNAT3:GTP:GNB1,3:GNG13 = complex of GNAT3:GTP:GNB1,3:GNG13, TAS1R2:TAS1R3:Sweet taste compounds
Evidence (PubMed): 17506496
Leads to: step 19

19. TAS1R2:TAS1R3:sweet compound:GNAT3:GTP:GNB1,3:GNG13 dissociates yielding TAS1R2:TAS1R3:sweet compound, GNAT3:GTP, and GNB1,3:GNG13
Reaction: TAS1R2:TAS1R3:Sweet compound:GNAT3:GTP:GNB1,3:GNG13 => GNAT3:GTP + TAS1R2:TAS1R3:Sweet taste compounds + GNB1,3:GNG13
Location: plasma membrane
Upon binding GTP, the gustducin alpha subunit (GNAT3:GTP) and the beta-gamma subcomplex (GNB1,3:GNG13) dissociate from the sweet receptor-gustducin complex (sweet tastant:TAS1R2:TAS1R3:GNAT3:GTP:GNB1,3:GNG13) (inferred from the closely related transducin complex).

20. L-Glutamate binds GRM1 (mGluR1)
Reaction: L-Glu [extracellular region] + GRM1(410-1194) [plasma membrane] => GRM1(410-1194):L-Glu [plasma membrane]
In taste bud cells, L-glutamate binds a truncated isoform of GRM1 (mGluR1) that has about 100x lower affinity for L-glutamate than the full-length, brain-expressed isoform does (inferred from rat homologs). Binding of L-glutamate to GRM1 activates an incompletely characterized signaling cascade that results in depolarization of the taste bud cell.
Where:
  GRM1(410-1194):L-Glu = complex of L-Glu, GRM1(410-1194)
Evidence (PubMed): 15738140

21. L-Glutamate binds GRM4 (mGluR4)
Reaction: L-Glu [extracellular region] + GRM4(309-912) [plasma membrane] => GRM4(309-912):L-Glu [plasma membrane]
L-glutamate binds a truncated isoform of GRM4 (mGluR4) in type II taste bud cells (inferred from the rat homolog). The truncated isoform of the receptor has approximately 100-fold less affinity for L-glutamate than the full-length isoform located in brain has (inferred from the rat homolog). The binding of L-glutamate to Grm4 activates opening of calcium channels via a pathway that is incompletely characterized but probably involves heterotrimeric G-proteins associated with Grm4. In mice, knockout of Grm4 caused a partial loss of sensitivity to L-glutamate, indicating that Grm4 acts with other receptors in type II taste bud cells to activate signaling in response to glutamate (Yasumatsu et al. 2015).
Where:
  GRM4(309-912):L-Glu = complex of L-Glu, GRM4(309-912)
Evidence (PubMed): 25529865

Participating genes (41): CALHM1, CALHM3, GNAT3, GNB1, GNB3, GNG13, GRM1, GRM4, ITPR3, PLCB2, SCN1B, SCN2A, SCN2B, SCN3A, SCN4B, SCN9A, TAS1R1, TAS1R2, TAS1R3, TAS2R1, TAS2R10, TAS2R13, TAS2R14, TAS2R16, TAS2R20, TAS2R3, TAS2R30, TAS2R31, TAS2R38, TAS2R39, TAS2R4, TAS2R40, TAS2R41, TAS2R43, TAS2R46, TAS2R5, TAS2R50, TAS2R7, TAS2R8, TRPM4, TRPM5

Pathway: Sensory perception of sweet, bitter, and umami (glutamate) taste
Reactome R-HSA-9717207; GO: sensory perception of taste (GO:0050909)

Part of: Sensory perception of taste

Taste receptors for bitter compounds, sweet compounds, and umami compounds (L-glutamate in humans, several amino acids in mice) are G protein-coupled receptors located in type II taste bud cells that signal through a common downstream pathway (reviewed in Margolskee 2002, Kinnamon 2009, Kurihara 2015, Roper and Chauhari et al. 2017, Kinnamon and Finger 2019, Servant et al. 2020). Umami ("savoury", L-glutamate) taste receptors are heterodimers of the plasma membrane proteins TAS1R1 and TAS1R3. TAS1R1:TAS1R3 heterodimers also bind 5' nucleotides such as 5' IMP which synergistically augment umami taste. The glutamate receptors GRM1 (mGluR1) and GRM4 (mGluR4) act in an alternative pathway for sensing glutamate in taste cells (reviewed in Chaudhari et al. 2009). Sweet taste receptors are heterodimers of the plasma membrane proteins TAS1R2 and TAS1R3 (reviewed in Yang et al. 2021). The glucose transporters SGLT1 and GLUT4 are expressed in type II taste cells and may provide an alternative pathway for sensing glucose (reviewed in von Molitor et al. 2020). Bitter receptors are a large family of monomeric plasma membrane proteins, the TAS2R proteins.
TAS1R-containing sweet and umami receptors and TAS2R bitter receptors are each physically associated with a particular heterotrimeric G protein complex, the gustducin complex, containing GNAT3 (gustducin), GNB1 or GNB3, and GNG13. Upon binding an agonist ligand, the receptor activates the alpha subunit, GNAT3, to exchange GDP for GTP, which results in a conformational change in GNAT3 that causes the receptor-gustducin complex to dissociate, yielding GNAT3:GTP, GNB1,3:GNG13, and the receptor:ligand. The GNB1,3:GNG13 complex binds and activates Phospholipase C beta-2 (PLCB2), which then hydrolyzes phosphoinositol 4,5-bisphosphate (PI(4,5)P2) to yield diacylglycerol and inositol 1,4,5-trisphosphate (I(1,4,5)P3). I(1,4,5)P3 binds and activates the calcium channel IP3-gated Ca-channel type 3 (ITPR3) and ITPR3 then releases calcium ions from the endoplasmic reticulum into the cytosol. The increased cytosolic calcium activates the TRPM5 cation channels, which then transport sodium ions along the concentration gradient from the extracellular region to the cytosol (reviewed in Aroke et al. 2020). The depolarization activates SCN2A, SCN3A, and SCN9A channels, which transport further sodium ions from the extracellular region to the cytosol. The depolarization of the plasma membrane opens CALHM1:CALHM3 channels, which transport ATP, a neurotransmitter in the olfactory system, from the cytosol to the extracellular region.
Taste receptors were initially discovered in taste buds of the tongue and have now been found in several other tissues including nasal epithelium (Barnham et al. 2015, inferred from rodent homologs in Tizzano et al. 2011), the respiratory system, pancreatic islet cells, sperm (Governini et al. 2020), leukocytes (Malki et al. 2015), and enteroendocrine cells of the gut (inferred from rat and mouse homologs in Wu et al. 2002).
Evidence (PubMed): 32416872, 19571214, 32824721, 21232137, 28655883, 25624459, 32185015, 11854532, 23404938, 11696554, 32607758, 33030576, 31963712, 19571230, 26247011